# PARD6/SMURF1
Type: complex
Organism: Homo sapiens
Identifier: SIGNOR-C112
Members: SMURF1, PARD6A

Targets:
1. PARD6/SMURF1 (complex) down-regulates RHOA by ubiquitination. PMID 15761148